A human gene variant entry

[Variations]
mutations; OmimVar: 600970

[Networks]
Cytoskeleton in neurons (nt06541)

[Diseases]
Deafness, autosomal dominant (H00604)
Deafness, autosomal recessive (H00605)

This variant is MYO6 mutation.
KEGG variant 4646v1, Homo sapiens
Type: Loss of function
Gene: MYO6  myosin VI

[References]
Ahmed ZM et al. Mutations of MYO6 are associated with recessive deafness, DFNB37. Am J Hum Genet 72:1315-22 (2003) doi:10.1086/375122
Hilgert N et al. A splice-site mutation and overexpression of MYO6 cause a similar phenotype in two families with autosomal dominant hearing loss. Eur J Hum Genet 16:593-602 (2008) doi:10.1038/sj.ejhg.5202000
